Neuronal nicotinic acetylcholine receptor complex, alpha7-beta2
Organism: Homo sapiens
Complex Portal accession: CPX-240
Also called: neuronal nicotinic cholinergic receptor complex, alpha7-beta2; ionotropic acetylcholine receptor complex; neuronal nicotinic acetylcholine-gated receptor complex; neuronal nicotinic acetylcholine-gated cation channel complex; neuronal nicotinic acetylcholine-gated receptor-channel complex; neuronal nicotinic acetylcholine-gated ion channel complex; neuronal acetylcholine receptor; alpha7-beta2
Assembly: Heteropentamer

A ligand-gated ion channel receptor complex that is sensitive to endogenous achetylcholine and exogenous agonists such as nicotine and alpha-bungarotoxin. Ligand binding causes a conformational change of the receptor resulting in the formation of a pore that is permeable to Na+ and/or Ca2+ (inward) and K+ (outward) thereby depolarising the neuron. Mediates fast, short-lived synaptic transmission of neurotransmitters but has lower activity than the alpha7 homopentamer. Found in the forebrain, hippocampus and cerebellum. Up-regulated by pro-inflammatory cytokines, such as TNF-alpha. Activity highly sensitive to beta-amyloid(1-42) peptides.

Properties: Pentamer with probable stoichiometry of 2:3. The alpha subunit always supplies the ‘plus’-side of the ligand binding interface and determines ligand affinity whilst any subunit can supply the ‘minus’-binding side which determines ligand selectivity. Has five ligand binding sides, one in each protomer interface. Each subunit has four transmembrane domains and the transmembrane domains 2 line the channel influencing channel conductance and ion selectivity. Signal sequences guide cotranslational assembly in the ER membrane. Palmitoylation of cysteine residues during assembly influence cell-specific expression on the plasma membrane. N-linked, NH2-terminal glycosylation is required for insertion into the plasma membrane. Phosphorylation of the cytoplasmic loop regulates assembly, expression and function. MW ~290 kD for pentamer.

Gene Ontology: acetylcholine binding (GO:0042166); nicotinic acetylcholine-gated receptor-channel complex (GO:0005892); membrane depolarization (GO:0051899); acetylcholine-gated cation channel activity (GO:0022848)

Components:
1. CHRNB2 processed chain (Neuronal acetylcholine receptor subunit beta-2, UniProt P17787-PRO_0000000379)
2. CHRNA7 processed chain (Neuronal acetylcholine receptor subunit alpha-7, UniProt P36544-PRO_0000000366)

Ligands: acetylcholine (CHEBI:15355); nicotine (CHEBI:18723)
Disease: Epilepsy [EFO:0000474]; 15q13.3 microdeletion syndrome [Orphanet:199318]: Characterized by a wide spectrum of neurodevelopmental disorders with no or subtle dysmorphic features. Patients present with developmental delay, mainly in speech acquisition, cognitive impairment in about half of the cases, idiopathic generalized epilepsy, neurobehavioral disorders of the autistic or psychotic spectrum. Subtle dysmorphic features may be present (down-slanting palpebral fissures, prominent nasal tip, large ears, strabismus, clinodactyly of the 5th finger, pigmented naevi). Short stature, macrocephaly and hypotonia are common. Carriers with learning difficulties in childhood often function normally in adulthood.
Rhea reactions: RHEA:32143, RHEA:73883, RHEA:32751, RHEA:28747, RHEA:29827, RHEA:29671, RHEA:29463
Evidence: biological system reconstruction evidence based on orthology evidence used in manual assertion (ECO:0005544)
References: PMID 25002271, PMID 10353988, PMID 19481063, PMID 19126755, PMID 25460185